Candidate Homo sapiens genes, from OCR of the figure and alias matching: TLR2, TLR4, MPO, GSDMD

Caption: The classic pathway of NET formation in acute pancreatitis. Stimulus, such as LPS and platelets, trigger the MEK-pathway or PKC, resulting in the activation of NOX to provoke the production of ROS. ROS enter the azurophilic granule to liberate NE from the protein complex composed of MPO and NE. NE is transferred into the nucleus, subsequent to which core histones undergo proteolytic cleavage, culminating in chromatin depolymerization. Calcium ionophores cause a high concentration of Ca2+, which activate PAD4 to catalyze histone citrolination, destroy histone binding to DNA, and promote chromatin depolymerization. Decondensed chromatin DNA, histones, and cytosolic granzymes mix up, through the pore punched by GSDMD, they are effluxed to the extracellular space, and finally form NETs. Ca2+, Calcium ion; DNA, Deoxyribonucleic acid; ER, Endoplasmic reticulum; GSDMD, Gasdermin D; IL-8, interleukin 8;LPS, Lipopolysaccharide; MPO, Myeloperoxidase; NET, Neutrophil extracellular trap; NE, Neutrophil elastase; NOX, Nicotinamide adenine dinucleotide phosphate oxidase; PAD4, Protein arginine deiminase 4; PKC, Protein kinase C; ROS, Reactive oxygen species; TLR, Toll-like receptor
Paper: Oxidative stress, DAMPs, and immune cells in acute pancreatitis: molecular mechanisms and therapeutic prospects. Hanwen Chen, et al. Front Immunol. 2025;16(NA). PMC12405227, F2
Pathway figure: Classic pathway of NET formation in acute pancreatitis
